# UROTENSIN signalling
Organism: Homo sapiens
Source: CellChatDB v2

Ligand -> receptor pairs (+ joins subunits):
- UTS2B -> UTS2R (secreted signaling; PMID 31556942)
- UTS2B -> SSTR5 (secreted signaling; PMID 31556942)

Ligand-side genes: UTS2B (Urotensin-2B)
Receptor genes: SSTR5 (Somatostatin receptor type 5); UTS2R (Urotensin-2 receptor)